Cell apoptosis, autophagy and necroptosis in osteosarcoma treatment
Cell apoptosis, autophagy and necroptosis in osteosarcoma treatment. Jing Li, et al. Oncotarget. 2016 Jul 12;7(28):44763-44778. PMC5190133, Figure 1

The two major apoptosis signaling pathways to induce apoptotic cell death are shown: extrinsic (death receptor mediated) apoptosis pathways and intrinsic (mitochondrial mediated) apoptosis pathways. In extrinsic pathway, cell apoptosis is initiated by binding of death ligands and death receptors. Next, the death-inducing siganalling complex (DISC) is assembled and caspase-8/10 is activated. In intrinsic apoptosis pathway, cell apoptosis is induced by a variety of intracellular stimuli, including damages, growth factor deprivation or oxidative stress. The cytochrome C is released from the mitochondria resulting in the formation of the apoptosome and activation of caspase-9. The activated caspase-8 and 9 trigger the execution of apoptosis by activating the downstream caspase-3, 6 and 7. It has been reported in the literature, the agents, such as natural compounds, miRNA and proteins are effective to promote or block cell apoptosis in treatment of osteosarcoma.

Candidate Homo sapiens genes, from OCR of the figure and alias matching: EZH2, RUNX2, ING4, FOXO1, BAX, BID, CTNNB1, PTEN, HMGA2, IGF1, FADD
